Organism: Homo sapiens
Source: DisGeNet, disease

Members (108):
1. ABCB1, AIF1, ANO3, ATP13A2, ATP1A3, ATP6AP2, ATXN2, ATXN3, BAG5, BDNF, BST1, C19orf12, C9orf72, CHCHD2, CP, CSF1R, CYP2D6, CYP2E1, DCTN1, DDC, DDIT4, DNAJC6, DRD1, DRD2, EDN1, EIF4G1, EPHB4, FBP1, FBXO7, FGB, FTL, GAK, GBA1, GCH1, GDNF, GFAP, GNAL, GPX1, GRN, GSTA4, GSTM1, GSTP1, HFE, HGF, HLA-DRA, HLA-DRB5, HMOX1, HSPA1A, HSPA9, HTRA2
2. HTT, IGF1R, IGF2, IGF2R, IL6, INS, INSR, IPPK, JPH3, KCNJ4, LRRK2, LYST, MAG, MAOA, MAOB, MAP3K5, MAPT, MTA1, NGF, NOS1, NQO1, NR4A2, OPA3, PANK2, PARK7, PINK1, PLA2G6, PRKN, PRKRA, RAB39B, RPL14, RPL23A, RPL6, RPS8, SGCE, SLC18A2, SLC30A10, SLC39A14, SLC41A1, SLC6A3, SNCA, SNCAIP, SOD1, SOD2, SPG11, SYNJ1, TAF1, TALDO1, TBP, THAP1
3. TMEM230, TNF, TOR1A, TUBB4A, UCHL1, VPS13A, VPS35, WDR45

Category: Parkinson Disease